Type: synthetic organic, approved drug

Targets:
1. COX-1 [PTGS1] (inhibitor, inhibition; pIC50 4.4; human; PMID 9083488)
2. COX-2 [PTGS2] (inhibitor, inhibition, selective; pIC50 6.3; human; PMID 9083488)

Ligand: meloxicam